MNXR192133: lactosylceramide 4-alpha-galactosyltransferase

Reaction: UDP (MNXM1102128) + a globotriosylceramide (MNXM1371200) = UDP-alpha-D-galactose (MNXM1104754) + a lactosylceramide (MNXM1108013)
Not balanced or not checked.
Compounds:
- UDP (MNXM1102128; chebi:58223), C9H11N2O12P2, charge -3, SMILES O=C1C=CN([C@@H]2O[C@H](COP(=O)([O-])OP(=O)([O-])[O-])[C@@H](O)[C@H]2O)C(=O)N1
- a globotriosylceramide (MNXM1371200; metacycM:D-GALACTOSYL-14-D-GALACTOSYL-14-D-), C37H66NO18*, charge 0, SMILES [*]C(=O)N[C@@H](CO[C@@H]1O[C@H](CO)[C@@H](O[C@@H]2O[C@H](CO)[C@H](O[C@H]3O[C@H](CO)[C@H](O)[C@H](O)[C@H]3O)[C@H](O)[C@H]2O)[C@H](O)[C@H]1O)[C@H](O)/C=C/CCCCCCCCCCCCC
- UDP-alpha-D-galactose (MNXM1104754; chebi:66914), C15H22N2O17P2, charge -2, SMILES O=C1C=CN([C@@H]2O[C@H](COP(=O)([O-])OP(=O)([O-])O[C@H]3O[C@H](CO)[C@H](O)[C@H](O)[C@H]3O)[C@@H](O)[C@H]2O)C(=O)N1
- a lactosylceramide (MNXM1108013; metacycM:Lactosyl-Ceramides), C31H56NO13*, charge 0, SMILES [*]C(=O)N[C@@H](CO[C@@H]1O[C@H](CO)[C@@H](O[C@@H]2O[C@H](CO)[C@H](O)[C@H](O)[C@H]2O)[C@H](O)[C@H]1O)[C@H](O)/C=C/CCCCCCCCCCCCC
EC numbers: 2.4.1.228 (lactosylceramide 4-alpha-galactosyltransferase)

The same reaction in each source database:
- MetaCyc 2.4.1.228-RXN: UDP-alpha-D-galactose + a lactosylceramide => a globotriosylceramide + H+ + UDP
